An enzyme

[Reaction]
- 2-aminomuconate 6-semialdehyde + NAD+ + H2O = 2-aminomuconate + NADH + 2 H+

[Reactions in KEGG]
- 2-Aminomuconate semialdehyde + NAD+ + H2O <=> 2-Aminomuconate + H+ + NADH (R03889)

[Substrates]
- 2-aminomuconate 6-semialdehyde; NAD+; H2O

[Products]
- 2-aminomuconate; NADH; H+

[Pathways]
- Tryptophan metabolism (map00380)

Name of this enzyme: aminomuconate-semialdehyde dehydrogenase
EC 1.2.1.32
Class: Oxidoreductases > Acting on the aldehyde or oxo group of donors > With NAD+ or NADP+ as acceptor
Systematic name: 2-aminomuconate-6-semialdehyde:NAD+ 6-oxidoreductase
Also called: 2-aminomuconate semialdehyde dehydrogenase; 2-hydroxymuconic acid semialdehyde dehydrogenase; 2-hydroxymuconate semialdehyde dehydrogenase; alpha-aminomuconic epsilon-semialdehyde dehydrogenase; alpha-hydroxymuconic epsilon-semialdehyde dehydrogenase; 2-hydroxymuconic semialdehyde dehydrogenase

[Comment]
- Also acts on 2-hydroxymuconate semialdehyde.

[Orthologs]
- aminomuconate-semialdehyde/2-hydroxymuconate-6-semialdehyde dehydrogenase (dmpC, xylG, K10217)
- aminomuconate-semialdehyde dehydrogenase (ALDH8A1, K23234): human ALDH8A1

[History]
- EC 1.2.1.32 created 1972

[References]
- ICHIYAMA A et al. STUDIES ON THE METABOLISM OF THE BENZENE RING OF TRYPTOPHAN IN MAMMALIAN TISSUES. II. ENZYMIC FORMATION OF ALPHA-AMINOMUCONIC ACID FROM 3-HYDROXYANTHRANILIC ACID. J Biol Chem 240:740-9 (1965) PMID:14275130
